EC 4.2.3.22: germacradienol synthase (BRENDA)
Reaction: (2E,6E)-farnesyl diphosphate + H2O = (1E,4S,5E,7R)-germacra-1(10),5-dien-11-ol + diphosphate
Class: Lyases > Carbon-oxygen lyases > Acting on phosphates
Synonyms: Cyc2, germacradienol synthase, germacradienol/geosmin synthase, germacradienol/germacrene D synthase, germacrene D synthase, GS, sesquiterpene synthase, spterp13, terpene cyclase
KEGG pathways: Biosynthesis of secondary metabolites; Sesquiterpenoid and triterpenoid biosynthesis
MetaCyc pathways: geosmin biosynthesis

Protein:
- Streptomyces coelicolor [Jiang 2008]
- gene SC9B1.20; Streptomyces coelicolor, Streptomyces coelicolor A3(2) [He 2004, Cane 2003]
- several strains, gene cyc2 or Sco6073 encoding an enzyme with two sesquiterpene synthase domains; Streptomyces coelicolor [Gust 2003]
- B0FLN6; Streptomyces peucetius [Ghimire 2008]
- cyc2 (Q9X839); Streptomyces coelicolor [Jiang 2006]
- cyc2 (Q9X839) (germacradienol/germacrene D synthase); Streptomyces coelicolor [Jiang 2007]
- geoA (Q82L49); Streptomyces avermitilis [Cane 2006]
- Q49SP6; Pogostemon cablin [Deguerry 2006]

Reaction and mechanism:
- (2E,6E)-farnesyl diphosphate + H2O = (1E,4S,5E,7R)-germacra-1(10),5-dien-11-ol + diphosphate (catalytic mechanism via intermediate is (7R)-germacra-1(10),4-diene-11-ol); Streptomyces coelicolor [He 2004]
- (2E,6E)-farnesyl diphosphate + H2O = (1E,4S,5E,7R)-germacra-1(10),5-dien-11-ol + diphosphate (reaction mechanism); Streptomyces coelicolor [Cane 2003]

Natural substrates and products:
- catalyze the Mg-dependent conversion of farnesyl diphosphate to the germacradienol, an essential step in the biosynthesis of geosmin; Streptomyces peucetius [Ghimire 2008]
- catalyzes the Mg2+-dependent cyclization of conversion of farnesyl diphosphate to a mixture of germacradienol, germacrene D, and geosmin, accompanied by small amounts of octalin; Streptomyces coelicolor [Jiang 2008]
- (2E,6E)-farnesyl diphosphate + H2O -> (1E,4S,5E,7R)-germacra-1(10),5-dien-11-ol + diphosphate; Pogostemon cablin [Deguerry 2006]
- (2E,6E)-farnesyl diphosphate + H2O -> (1E,4S,5E,7R)-germacra-1(10),5-dien-11-ol + diphosphate (Mg-dependent conversion); Streptomyces peucetius [Ghimire 2008]
- (2E,6E)-farnesyl diphosphate + H2O -> (1E,4S,5E,7R)-germacra-1(10),5-dien-11-ol + diphosphate (enzyme is essential for geosmin biosynthesis); Streptomyces coelicolor [Gust 2003]
- (2E,6E)-farnesyl diphosphate + H2O -> (1E,4S,5E,7R)-germacra-1(10),5-dien-11-ol + diphosphate (enzyme is involved in geosmin biosynthesis); Streptomyces coelicolor, Streptomyces coelicolor A3(2) [Cane 2003]
- 2-trans,6-trans-farnesyl diphosphate + H2O -> (4S,7R)-germacra-1(10)E,5E-dien-11-ol + diphosphate (key step in biosynthesis of geosmin); Streptomyces coelicolor, Streptomyces coelicolor A3(2) [He 2004]

Substrates and products:
- no activity with geranylgeranyl diphosphate; Streptomyces coelicolor, Streptomyces coelicolor A3(2) [Cane 2003]
- stereospecificity, the 1,3-hydride shift of the (-)-germacrene D synthase of Streptomyces coelicolor A3(2) is opposite to the enzyme from Solidago canadensis; Streptomyces coelicolor, Streptomyces coelicolor A3(2) [He 2004]
- (2E,6E)-farnesyl diphosphate + H2O -> (1E,4S,5E,7R)-germa-1(10),5-dien-11-ol + diphosphate (product: catalysed by the N-terminal domain of the bifunctional enzyme); Streptomyces coelicolor [Jiang 2007]
- (2E,6E)-farnesyl diphosphate + H2O -> (1E,4S,5E,7R)-germacra-1(10),5-dien-11-ol + diphosphate (cyclization reaction, mechanism of full length enzyme and N-terminal catalytic domain); Streptomyces coelicolor, Streptomyces coelicolor A3(2) [Cane 2003]
- (2E,6E)-farnesyl diphosphate + H2O -> (1E,4S,5E,7R)-germacra-1(10),5-dien-11-ol + diphosphate (product: 66%); Streptomyces avermitilis [Cane 2006]
- (2E,6E)-farnesyl diphosphate + H2O -> (1E,4S,5E,7R)-germacra-1(10),5-dien-11-ol + diphosphate (product: trans-1,10-dimethyl-trans-9-decalol); Streptomyces coelicolor [Jiang 2006]
- (2E,6E)-farnesyl diphosphate + H2O -> (1E,4S,5E,7R)-germacra-1(10),5-dien-11-ol + diphosphate (reaction is catalyzed by one of two sesquiterpene domains of the enzyme); Streptomyces coelicolor [Gust 2003]
- 2-trans,6-trans-farnesyl diphosphate + H2O -> (4S,7R)-germacra-1(10)E,5E-dien-11-ol + diphosphate (cyclization reaction, detailed mechanism, an intermediate is (7R)-germacra-1(10),4-diene-11-ol; product: GC-MS and NMR product configuration analysis); Streptomyces coelicolor, Streptomyces coelicolor A3(2) [He 2004]

Metals and ions:
- enzyme activity is dependent on divalent cations; Streptomyces coelicolor [Cane 2003]
- Co2+ (10-20% activity, compared to reaction with Mg2+); Streptomyces avermitilis [Cane 2006]
- Co2+ (can substitute for Mg2+); Streptomyces coelicolor [Cane 2003]
- Cu2+ (10-20% activity, compared to reaction with Mg2+); Streptomyces avermitilis [Cane 2006]
- Cu2+ (can substitute for Mg2+); Streptomyces coelicolor [Cane 2003]
- Fe2+ (50% activity, compared to reaction with Mg2+); Streptomyces avermitilis [Cane 2006]
- Fe2+ (can substitute for Mg2+); Streptomyces coelicolor [Cane 2003]
- Fe3+ (can substitute for Mg2+); Streptomyces coelicolor [Cane 2003]
- Mg2+; Streptomyces coelicolor [Jiang 2006, Jiang 2008]
- Mg2+ (10 mM are included in assay medium); Streptomyces peucetius [Ghimire 2008]
- Mg2+ (100% activity); Streptomyces avermitilis [Cane 2006]
- Mg2+ (required, preferred divalent cation); Streptomyces coelicolor [Cane 2003]
- Mn2+ (10-20% activity, compared to reaction with Mg2+); Streptomyces avermitilis [Cane 2006]
- Mn2+ (can substitute for Mg2+); Streptomyces coelicolor [Cane 2003]
- Ni2+ (can substitute for Mg2+); Streptomyces coelicolor [Cane 2003]
- Zn2+ (50% activity, compared to reaction with Mg2+); Streptomyces avermitilis [Cane 2006]
- Zn2+ (can substitute for Mg2+); Streptomyces coelicolor [Cane 2003]

Inhibitors (-):
- Cu2+ (suppresses the formation of geosmin by factor 3 or more); Streptomyces coelicolor [Jiang 2006]
- EDTA; Streptomyces coelicolor [Cane 2003]
- Fe2+ (suppresses the formation of geosmin by factor 3 or more); Streptomyces coelicolor [Jiang 2006]

KM:
- 0.000062 mM for (2E,6E)-farnesyl diphosphate (pH 8.2, 30°C); Streptomyces coelicolor [Jiang 2007]
- 0.000062 mM for 2-trans,6-trans-farnesyl diphosphate (pH 8.2, 30°C, recombinant enzyme); Streptomyces coelicolor [Cane 2003]
- 0.000075 mM for farnesyl diphosphate; Streptomyces avermitilis [Cane 2006]
- 0.000115 mM for 2-trans,6-trans-farnesyl diphosphate (pH 8.2, 30°C, recombinant N-terminal domain); Streptomyces coelicolor [Cane 2003]

kcat:
- 0.0031 s-1 for farnesyl diphosphate; Streptomyces avermitilis [Cane 2006]
- 0.0062 s-1 for (2E,6E)-farnesyl diphosphate (pH 8.2, 30°C); Streptomyces coelicolor [Jiang 2007]
- 3.2 s-1 for 2-trans,6-trans-farnesyl diphosphate (pH 8.2, 30°C, recombinant N-terminal domain); Streptomyces coelicolor [Cane 2003]
- 6.2 s-1 for 2-trans,6-trans-farnesyl diphosphate (pH 8.2, 30°C, recombinant enzyme); Streptomyces coelicolor [Cane 2003]

kcat/KM:
- 100 mM-1 s-1 for (2E,6E)-farnesyl diphosphate (pH 8.2, 30°C); Streptomyces coelicolor [Jiang 2007]

Source tissue:
- cell culture (strain ATCC 27952 produces clinically important anthracycline chemotherapeutic agents of the polyketide class of antibiotics, daunorubicin and doxorubicin); Streptomyces peucetius [Ghimire 2008]
- leaf; Pogostemon cablin [Deguerry 2006]

Variants:
- construction of a cyc2 disruption mutant inactive in geosmin biosynthesis; Streptomyces coelicolor [Gust 2003]
- expression of isolated N-terminal and C-terminal domains reveals that the N-terminal domain is responsible for the catalytic activity, while the C-terminal domain is barely active; Streptomyces coelicolor [Cane 2003]

Subunits:
- the recombinant N-terminal half of the protein catalyzes the Mg2+-dependent cyclization of farnesyl diphosphate to germacradienol and germacrene D, while the highly homologous C-terminal domain catalyzes the Mg2+-dependent conversion of germacradienol to geosmin; Streptomyces coelicolor [Jiang 2007]
- x * 40000, recombinant enzyme, SDS-PAGE; Streptomyces coelicolor [Cane 2003]

Molecular weight:
- 40000 Da (x * 40000, recombinant enzyme, SDS-PAGE); Streptomyces coelicolor [Cane 2003]
- 83000 Da (determined by SDS-PAGE); Streptomyces avermitilis [Cane 2006]
- 98000 Da (recombinant Spterp13, consistent with the predicted mass of Spterp13 plus his-tag determined by SDS-PAGE analysis); Streptomyces peucetius [Ghimire 2008]

pH optimum:
- 7 (activity assay); Pogostemon cablin [Deguerry 2006]
- 8.2 (activity assay); Streptomyces avermitilis [Cane 2006]
- 8.2 (assay at); Streptomyces coelicolor, Streptomyces peucetius [Cane 2003, Ghimire 2008]

pH range:
- 5.5-9.5; Streptomyces coelicolor [Cane 2003]
- 7.6-9; Streptomyces avermitilis [Cane 2006]

Temperature optimum:
- 30 °C (activity assay); Pogostemon cablin, Streptomyces coelicolor, Streptomyces avermitilis [Deguerry 2006, Jiang 2006, Cane 2006]
- 30 °C (assay at); Streptomyces coelicolor, Streptomyces peucetius [Cane 2003, Ghimire 2008]

Cloning:
- construction of an ordered library of Supercos-1 clones, DNA sequence determination and analysis, subcloning in Escherichia coli; Streptomyces coelicolor [Gust 2003]
- expression in Escherichia coli strain BL21(DE3); Streptomyces coelicolor [Cane 2003]
- for construction of a geoA-deletion mutant of Streptomyces avermitilis, and for expression in Escherichia coli BL21DE3 cells; Streptomyces avermitilis [Cane 2006]
- for expression in Escherichia coli; Streptomyces coelicolor [Jiang 2006]
- full length recombinant protein is heterologously expressed as a his-tagged fusion protein in Escherichia coli; Streptomyces peucetius [Ghimire 2008]
- into the pCR2.1-TOPO vector, for functional expression full-length cDNA is sub-cloned into a pET vector; Pogostemon cablin [Deguerry 2006]

Purification:
- purification by Co2+-affinity chromatography; Streptomyces peucetius [Ghimire 2008]
- recombinant enzyme from Escherichia coli strain BL21(DE3), soluble enzyme and enzyme solubilized and refolded from inclusion bodies, by ion exchange chromatography and gel filtration; Streptomyces coelicolor [Cane 2003]
- using Q-Sepharose resin and a Q-Sepharose column; Streptomyces avermitilis [Cane 2006]

Renaturation:
- resuspended inclusion body protein is refolded; Streptomyces avermitilis [Cane 2006]
- solubilization of recombinant enzyme from inclusion bodies by 0.02% Triton X-100 and 100 mM NaOH, and refolding; Streptomyces coelicolor [Cane 2003]

Names used:
- Cyc2; Streptomyces coelicolor [Jiang 2007]
- germacradienol synthase; Streptomyces coelicolor, Streptomyces peucetius [Jiang 2008, Ghimire 2008]
- germacradienol/geosmin synthase; Streptomyces coelicolor [Jiang 2008]
- germacradienol/germacrene D synthase; Streptomyces coelicolor, Streptomyces avermitilis [He 2004, Jiang 2006, Cane 2006]
- germacrene D synthase; Pogostemon cablin [Deguerry 2006]
- GS; Streptomyces peucetius [Ghimire 2008]
- sesquiterpene synthase; Streptomyces coelicolor [Gust 2003, Cane 2003]
- spterp13; Streptomyces peucetius [Ghimire 2008]
- terpene cyclase; Streptomyces coelicolor [Cane 2003]

References:
[He 2004] He, X.; Cane, D.E. Mechanism and stereochemistry of the germacradienol/germacrene D synthase of Streptomyces coelicolor A3(2) (2004), J. Am. Chem. Soc., 126, 2678-2679.
[Gust 2003] Gust, B.; Challis, G.L.; Fowler, K.; Kieser, T.; Chater, K.F. PCR-targeted Streptomyces gene replacement identifies a protein domain needed for biosynthesis of the sesquiterpene soil odor geosmin (2003), Proc. Natl. Acad. Sci. USA, 100, 1541-1546.
[Cane 2003] Cane, D.E.; Watt, R.M. Expression and mechanistic analysis of a germacradienol synthase from Streptomyces coelicolor implicated in geosmin biosynthesis (2003), Proc. Natl. Acad. Sci. USA, 100, 1547-1551.
[Deguerry 2006] Deguerry, F.; Pastore, L.; Wu, S.; Clark, A.; Chappell, J.; Schalk, M. The diverse sesquiterpene profile of patchouli, Pogostemon cablin, is correlated with a limited number of sesquiterpene synthases (2006), Arch. Biochem. Biophys., 454, 123-136.
[Jiang 2006] Jiang, J.; He, X.; Cane, D.E. Geosmin biosynthesis. Streptomyces coelicolor germacradienol/germacrene D synthase converts farnesyl diphosphate to geosmin (2006), J. Am. Chem. Soc., 128, 8128-8129.
[Cane 2006] Cane, D.E.; He, X.; Kobayashi, S.; Omura, S.; Ikeda, H. Geosmin biosynthesis in Streptomyces avermitilis. Molecular cloning, expression, and mechanistic study of the germacradienol/geosmin synthase (2006), J. Antibiot., 59, 471-479.
[Jiang 2008] Jiang, J.; Cane, D.E. Geosmin biosynthesis. Mechanism of the fragmentation-rearrangement in the conversion of germacradienol to geosmin (2008), J. Am. Chem. Soc., 130, 428-429.
[Ghimire 2008] Ghimire, G.P.; Oh, T.J.; Lee, H.C.; Kim, B.G.; Sohng, J.K. Cloning and functional characterization of the germacradienol synthase (spterp13) from Streptomyces peucetius ATCC 27952 (2008), J. Microbiol. Biotechnol., 18, 1216-1220.
[Jiang 2007] Jiang, J.; He, X.; Cane, D.E. Biosynthesis of the earthy odorant geosmin by a bifunctional Streptomyces coelicolor enzyme (2007), Nat. Chem. Biol., 3, 711-715.